Reaction: PMF (MNXM01) [side 1] + beta-alanine (MNXM144) [side 1] = PMF (MNXM01) [side 2] + beta-alanine (MNXM144) [side 2]
Mass and charge balanced. Transport between compartments.
Compounds:
- PMF (MNXM01; mnx:PMF), H, charge 1, SMILES [H+]
- beta-alanine (MNXM144; chebi:57966), C3H7NO2, charge 0, SMILES [NH3+]CCC(=O)[O-]

The same reaction in each source database:
- BiGG: Beta-Alanine [cytosol] + H+ [cytosol] = Beta-Alanine [periplasm] + H+ [periplasm]
- BiGG: Beta-Alanine [cytosol] + H+ [cytosol] = Beta-Alanine [extracellular] + H+ [extracellular]
- MetaCyc: H+ [outside] + beta-alanine [outside] <=> H+ [inside] + beta-alanine [inside]
- Rhea: beta-alanine(in) + H(+)(in) = beta-alanine(out) + H(+)(out)
- ModelSEED: H+ [outside] + beta-Alanine [outside] = H+ [inside] + beta-Alanine [inside]
- VMH: h [extracellular] + beta-alanine [extracellular] => h [cytosol] + beta-alanine [cytosol]

Names: Beta-alanine transport in via proton symport (periplasm); Beta Alanine transport in via proton symport; beta-alanine:proton symport; beta-Alanine transport in via proton symport; BALAt2r; RXN0-5201.cp; beta-alanine reversible transport via proton symport; beta-alanine transport in via proton symport

Source identifiers: BiGG BALAt2pp, BiGG BALAt2r, MetaCyc RXN0-5201, Rhea 29459, ModelSEED rxn05495, ModelSEED rxn08174, VMH BALAPAT1tc
MetaNetX MNXR96212
